Type: synthetic organic, approved drug

Targets:
1. Bruton tyrosine kinase [BTK] (inhibitor, inhibition; pIC50 8.1; human)

Ligand: pirtobrutinib